Relations of Homo sapiens PREX1 in NCI Pathway Interaction Database, through Pathway Commons
Pathway Commons derived these pairs by rule from the database's reactions. Any PMIDs belong to those reactions, and may not test the pair.

PREX1 changes the state of RAC1 [PMID 7479768, 7721814, 7753201, 7980444, 8276860, 8297393 and 161 more].